Pathway figure: Interaction of lipid metabolism pathways of ferroptosis with STAT proteins in human diseases
Paper: JAK/STAT signaling as a key regulator of ferroptosis: mechanisms and therapeutic potentials in cancer and diseases. Yimeng Dai, et al. Cancer Cell Int. 2025;25(NA). PMC11889932, F5
Candidate Homo sapiens genes, from OCR of the figure and alias matching: JAK2, STAT1, STAT3, CPT1A, IRF1, ACSL4, LPCAT3, DLK1, ALOX15, STAT6, ACSL1

Caption: The interaction of lipid metabolism pathways of ferroptosis with STAT proteins in human diseases. The figure illustrates how STAT proteins (STAT1, STAT3, and STAT6) regulate lipid metabolism and ferroptosis in various diseases. STAT1, activated by IL-10, promotes ferroptosis in diabetic nephropathy and intestinal injury by upregulating ACSL1/ACSL4 and enhancing lipid peroxidation. STAT3, induced by IL-9 and IL-6, modulates fatty acid oxidation and reduces ferroptosis in acute kidney injury and cancers by altering lipid metabolism. STAT6, activated by IL-4/IL-13, suppresses ferroptosis in cervical cancer via TAM-derived miRNA-660-5p, which downregulates ALOX15
